IKB(alpha)-RELA-cREL complex
Homo sapiens, CORUM

Functions: cytoplasm; regulation of DNA-templated transcription; canonical NF-kappaB signal transduction; signaling; regulation of RNA biosynthetic process
Cell line: Jurkat cells
Purification: anti bait coimmunoprecipitation
Reference: PMID 9135156

Subunits (3):
- NFKBIA (NFKB inhibitor alpha): NF-kappa-B inhibitor alpha
- REL (REL proto-oncogene, NF-kB subunit): Proto-oncogene c-Rel
- RELA (RELA proto-oncogene, NF-kB subunit): Transcription factor p65
